Abscisic acid 8'-hydroxylase 2 (CYP707A2, UniProt O81077)

Organism: Arabidopsis thaliana
EC: 1.14.14.137

Function:
Involved in the oxidative degradation of abscisic acid, but not in the isomerization of the produced 8'-hydroxyabscisic acid (8'-OH-ABA) to (-)-phaseic acid (PA). Involved in the control of seed dormancy and germination.

Reactions catalysed:
Abscisic acid + FMNH2 + Oxygen => 8'-hydroxyabscisate + Hydrogen Ion + FMN + Water